6-bromoindirubin-3'-oxime
Mus musculus, Comparative Toxicogenomics Database, MeSH C483321

6-bromoindirubin-3'-oxime results in increased expression of protein:
- Lef1, Pax8, Tcf7 (PMID 17329570)

6-bromoindirubin-3'-oxime results in increased phosphorylation of protein:
- Gsk3b (PMID 17329570)

Interactions in context:
- [trametinib co-treated with 6-bromoindirubin-3'-oxime] results in decreased expression of BAX protein (PMID 37116855)
- [trametinib co-treated with 6-bromoindirubin-3'-oxime] results in increased expression of BCL2 protein (PMID 37116855)
- [trametinib co-treated with 6-bromoindirubin-3'-oxime] results in decreased cleavage of CASP3 protein (PMID 37116855)
- 6-bromoindirubin-3'-oxime inhibits the reaction [Amiodarone results in increased expression of CDH1 protein] (PMID 26515726)
- [Valproic Acid co-treated with 6-bromoindirubin-3'-oxime] results in increased expression of CDX1 mRNA (PMID 27693483)
- [trametinib co-treated with 6-bromoindirubin-3'-oxime] results in decreased expression of CTNNB1 protein (PMID 37116855)
- [Valproic Acid co-treated with 6-bromoindirubin-3'-oxime] affects the expression of CYP26A1 mRNA (PMID 27693483)
- [trametinib co-treated with 6-bromoindirubin-3'-oxime] affects the phosphorylation of GSK3B protein (PMID 37116855)
- [Valproic Acid co-treated with 6-bromoindirubin-3'-oxime] affects the expression of HOXA1 mRNA (PMID 27693483)
- [trametinib co-treated with 6-bromoindirubin-3'-oxime] results in increased expression of MKI67 protein (PMID 37116855)
- [Valproic Acid co-treated with 6-bromoindirubin-3'-oxime] results in decreased expression of POU5F1 mRNA (PMID 27693483)
- [Valproic Acid co-treated with 6-bromoindirubin-3'-oxime] results in decreased expression of WNT3 mRNA (PMID 27693483)

Effects on cell and tissue processes:
- 6-bromoindirubin-3'-oxime results in increased mesenchymal cell differentiation involved in kidney development, in Kidney, Mesoderm, Microphysiological Systems (PMID 17329570)
- [trametinib co-treated with 6-bromoindirubin-3'-oxime] results in increased positive regulation of canonical Wnt signaling pathway, in Uterus (PMID 37116855)
- 6-bromoindirubin-3'-oxime results in increased positive regulation of necrotic cell death, in Kidney, Mesoderm, Microphysiological Systems (PMID 17329570)
